Air Pollutants (part 32 of 72)
Homo sapiens, Comparative Toxicogenomics Database, MeSH D000393

- [Air Pollutants results in increased abundance of Ozone] which affects the expression of LAIR1 mRNA (PMID 35430440)
- [Air Pollutants results in increased abundance of Particulate Matter] which results in increased expression of LAIR1 mRNA (PMID 37586242)
- [Air Pollutants results in increased abundance of Particulate Matter] which results in increased expression of LAMA1 mRNA (PMID 38156290)
- [Air Pollutants results in increased abundance of [Acrolein co-treated with methacrylaldehyde co-treated with alpha-pinene co-treated with Ozone]] which results in decreased expression of and results in increased oxidation of LAMA3 mRNA (PMID 32699268)
- [Air Pollutants results in increased abundance of Particulate Matter analog] which results in increased expression of LAMA3 mRNA (PMID 38156290)
- [Smoke results in increased abundance of Air Pollutants] which results in decreased expression of LAMA3 mRNA (PMID 38245732)
- [Air Pollutants results in increased abundance of Particulate Matter analog] which results in decreased expression of LAMA5 mRNA (PMID 38156290)
- [Air Pollutants results in increased abundance of Particulate Matter] which results in decreased expression of LAMA5 mRNA (PMID 38156290)
- [Air Pollutants results in increased abundance of [Acrolein co-treated with methacrylaldehyde co-treated with alpha-pinene co-treated with Ozone]] which results in decreased expression of LAMB1 mRNA (PMID 32699268)
- [Smoke results in increased abundance of Air Pollutants] which results in decreased expression of LAMB1 mRNA (PMID 38245732)
- [Air Pollutants results in increased abundance of [Acrolein co-treated with methacrylaldehyde co-treated with alpha-pinene co-treated with Ozone]] which results in increased oxidation of LAMB3 mRNA (PMID 32699268)
- [Air Pollutants results in increased abundance of Particulate Matter analog] which results in increased expression of LAMB3 mRNA (PMID 38156290)
- [Air Pollutants results in increased abundance of Particulate Matter] which results in increased expression of LAMB3 mRNA (PMID 38156290)
- [Air Pollutants results in increased abundance of Particulate Matter analog] which results in increased expression of LAMC2 mRNA (PMID 38156290)
- [Air Pollutants results in increased abundance of Particulate Matter] which results in increased expression of LAMC2 mRNA (PMID 38156290)
- [Air Pollutants results in increased abundance of Ozone] which affects the expression of LAMP2 mRNA (PMID 35430440)
- [Air Pollutants results in increased abundance of Particulate Matter] which results in decreased expression of LAMP2 mRNA (PMID 37586242)
- [Air Pollutants results in increased abundance of Ozone] which results in increased expression of LAMP3 mRNA (PMID 26035830)
- [Air Pollutants results in increased abundance of Particulate Matter analog] which results in increased expression of LAMP3 mRNA (PMID 38156290)
- [Air Pollutants results in increased abundance of Particulate Matter] which results in increased expression of LAMP3 mRNA (PMID 38156290)
- [Air Pollutants results in increased abundance of Particulate Matter] which results in decreased expression of LAMTOR1 mRNA (PMID 37586242)
- [Air Pollutants results in increased abundance of Ozone] which affects the expression of LAMTOR3 mRNA (PMID 35430440)
- [Air Pollutants results in increased abundance of Particulate Matter] which results in decreased expression of LAMTOR3 mRNA (PMID 37586242)
- [Smoke results in increased abundance of Air Pollutants] which results in decreased expression of LAMTOR3 mRNA (PMID 38245732)
- [Air Pollutants results in increased abundance of Ozone] which affects the expression of LAMTOR4 mRNA (PMID 35430440)
- [Air Pollutants results in increased abundance of Particulate Matter] which results in decreased expression of LAMTOR4 mRNA (PMID 38156290)
- [Air Pollutants results in increased abundance of Particulate Matter] which results in decreased expression of LAMTOR5 mRNA (PMID 37586242)
- [Smoke results in increased abundance of Air Pollutants] which results in decreased expression of LANCL2 mRNA (PMID 38245732)
- [Air Pollutants results in increased abundance of Ozone] which affects the expression of LAPTM4A mRNA (PMID 35430440)
- [Air Pollutants results in increased abundance of Particulate Matter] which results in decreased expression of LAPTM4A mRNA (PMID 37586242)
- [Air Pollutants results in increased abundance of Ozone] which affects the expression of LAPTM5 mRNA (PMID 35430440)
- [Air Pollutants results in increased abundance of Nitrogen Oxides] which affects the expression of LARP1B mRNA (PMID 28151741)
- [Air Pollutants results in increased abundance of Particulate Matter] which results in increased expression of LARP1B mRNA (PMID 38156290)
- [Air Pollutants results in increased abundance of [Acrolein co-treated with methacrylaldehyde co-treated with alpha-pinene co-treated with Ozone]] which results in increased expression of LARP4 mRNA (PMID 32699268)
- [Air Pollutants results in increased abundance of Ozone] which affects the expression of LARP4B mRNA (PMID 35430440)
- [Air Pollutants results in increased abundance of Particulate Matter analog] which results in increased expression of LARP6 mRNA (PMID 38156290)
- [Air Pollutants results in increased abundance of Particulate Matter] which results in decreased expression of LARP6 mRNA (PMID 37586242)
- [Air Pollutants results in increased abundance of Particulate Matter] which results in increased expression of LARP6 mRNA (PMID 38156290)
- [Air Pollutants results in increased abundance of Particulate Matter analog] which results in increased expression of LARS1 mRNA (PMID 38156290)
- [Air Pollutants results in increased abundance of Particulate Matter] which results in increased expression of LARS1 mRNA (PMID 38156290)
- [Smoke results in increased abundance of Air Pollutants] which results in increased expression of LAS1L mRNA (PMID 38245732)
- [Air Pollutants results in increased abundance of Particulate Matter] which results in decreased expression of LAT mRNA (PMID 38156290)
- [Air Pollutants results in increased abundance of [Acrolein co-treated with methacrylaldehyde co-treated with alpha-pinene co-treated with Ozone]] which results in decreased expression of LAT2 mRNA (PMID 32699268)
- [Air Pollutants results in increased abundance of Particulate Matter] which results in increased expression of LATS1 mRNA (PMID 38156290)
- [Air Pollutants results in increased abundance of Particulate Matter analog] which results in decreased expression of LBH mRNA (PMID 38156290)
- [Air Pollutants results in increased abundance of Particulate Matter] which results in decreased expression of LBH mRNA (PMID 37586242, 38156290)
- [Air Pollutants results in increased abundance of Ozone] which affects the expression of LBHD1 mRNA (PMID 35430440)
- [Air Pollutants results in increased abundance of [Acrolein co-treated with methacrylaldehyde co-treated with alpha-pinene co-treated with Ozone]] which results in increased expression of LBR mRNA (PMID 32699268)
- [Air Pollutants results in increased abundance of Particulate Matter] which results in decreased expression of LBR mRNA (PMID 37586242)
- [Air Pollutants results in increased abundance of Particulate Matter] which results in increased expression of LBX2-AS1 mRNA (PMID 38156290)
- [Air Pollutants results in increased abundance of Particulate Matter analog] which results in increased expression of LCA5L mRNA (PMID 38156290)
- [Air Pollutants results in increased abundance of Particulate Matter] which results in increased expression of LCA5L mRNA (PMID 38156290)
- [Smoke results in increased abundance of Air Pollutants] which results in increased expression of LCA5L mRNA (PMID 38245732)
- [Air Pollutants results in increased abundance of Particulate Matter] which results in increased expression of LCAL1 mRNA (PMID 37586242)
- [Air Pollutants results in increased abundance of Particulate Matter analog] which results in decreased expression of LCAT mRNA (PMID 38156290)
- [Air Pollutants results in increased abundance of Particulate Matter] which results in increased expression of LCE1B mRNA (PMID 38156290)
- [Smoke results in increased abundance of Air Pollutants] which results in increased expression of LCK mRNA (PMID 38245732)
- [Air Pollutants results in increased abundance of Particulate Matter] which results in decreased expression of LCLAT1 mRNA (PMID 37586242)
- [Air Pollutants results in increased abundance of [Acrolein co-treated with methacrylaldehyde co-treated with alpha-pinene co-treated with Ozone]] which results in increased oxidation of LCMT1 mRNA (PMID 32699268)
- [Air Pollutants results in increased abundance of Ozone] which affects the expression of LCMT2 mRNA (PMID 35430440)
- [Air Pollutants results in increased abundance of Particulate Matter] which results in decreased expression of LCN1 mRNA (PMID 38200189)
- [Air Pollutants results in increased abundance of Particulate Matter] which results in increased expression of LCN1 mRNA (PMID 37586242)
- [Air Pollutants results in increased abundance of Particulate Matter] which results in increased expression of LCN12 mRNA (PMID 37586242)
- [Air Pollutants results in increased abundance of Particulate Matter analog] which results in increased expression of LCN2 mRNA (PMID 38156290)
- [Air Pollutants results in increased abundance of Particulate Matter] which results in decreased expression of LCN2 mRNA (PMID 38200189)
- [Air Pollutants results in increased abundance of Particulate Matter] which results in increased expression of LCN2 mRNA (PMID 38156290)
- [Smoke results in increased abundance of Air Pollutants] which results in decreased expression of LCN2 mRNA (PMID 38245732)
- [Air Pollutants results in increased abundance of Particulate Matter] which results in decreased expression of LCORL mRNA (PMID 37586242)
- [Air Pollutants results in increased abundance of Particulate Matter] which results in increased expression of LCP1 mRNA (PMID 37586242, 38156290)
- [Air Pollutants results in increased abundance of Ozone] which affects the expression of LDAH mRNA (PMID 35430440)
- [Air Pollutants results in increased abundance of Particulate Matter] which results in decreased expression of LDAH mRNA (PMID 37586242)
- [Air Pollutants results in increased abundance of Ozone] which results in increased secretion of LDHA protein (PMID 21621609)
- [Air Pollutants results in increased abundance of Particulate Matter] which results in decreased expression of LDHA mRNA (PMID 37586242, 38156290)
- [Air Pollutants results in increased abundance of Particulate Matter] which results in decreased expression of LDHAL6B mRNA (PMID 38200189)
- [Air Pollutants results in increased abundance of Particulate Matter] which results in decreased expression of LDHB mRNA (PMID 37586242)
- [Air Pollutants results in increased abundance of [Acrolein co-treated with methacrylaldehyde co-treated with alpha-pinene co-treated with Ozone]] which results in decreased expression of LDLR mRNA (PMID 32699268)
- [Smoke results in increased abundance of Air Pollutants] which results in increased expression of LDLRAD1 mRNA (PMID 38245732)
- [Air Pollutants results in increased abundance of Particulate Matter] which results in decreased expression of LDLRAD3 mRNA (PMID 37586242, 38156290)
- [Air Pollutants results in increased abundance of Particulate Matter analog] which results in decreased expression of LDOC1 mRNA (PMID 38156290)
- [Air Pollutants results in increased abundance of Particulate Matter] which results in decreased expression of LDOC1 mRNA (PMID 38156290)
- [Air Pollutants results in increased abundance of Particulate Matter] which results in increased expression of LELP1 mRNA (PMID 37586242)
- [Smoke results in increased abundance of Air Pollutants] which results in decreased expression of LEMD1 mRNA (PMID 38245732)
- [Air Pollutants results in increased abundance of Particulate Matter] which results in decreased expression of LEMD3 mRNA (PMID 37586242)
- [Air Pollutants results in increased abundance of [Acrolein co-treated with methacrylaldehyde co-treated with alpha-pinene co-treated with Ozone]] which results in increased expression of LENG8 mRNA (PMID 32699268)
- [Air Pollutants results in increased abundance of Particulate Matter] which results in increased expression of LENG8 mRNA (PMID 37586242)
- [Smoke results in increased abundance of Air Pollutants] which results in increased expression of LENG9 mRNA (PMID 38245732)
- [Air Pollutants results in increased abundance of Particulate Matter] which results in decreased expression of LEP mRNA (PMID 32487172)
- [Air Pollutants results in increased abundance of [Acrolein co-treated with methacrylaldehyde co-treated with alpha-pinene co-treated with Ozone]] which results in increased expression of and results in increased oxidation of LEPR mRNA (PMID 32699268)
- [Air Pollutants results in increased abundance of Particulate Matter] which results in decreased expression of LEPROT mRNA (PMID 38156290)
- [Smoke results in increased abundance of Air Pollutants] which results in decreased expression of LEPROT mRNA (PMID 38245732)
- [Air Pollutants results in increased abundance of [Acrolein co-treated with methacrylaldehyde co-treated with alpha-pinene co-treated with Ozone]] which results in increased expression of LEPROTL1 mRNA (PMID 32699268)
- [Air Pollutants results in increased abundance of [Acrolein co-treated with methacrylaldehyde co-treated with alpha-pinene co-treated with Ozone]] which affects the expression of LETMD1 mRNA (PMID 32699268)
- [Air Pollutants results in increased abundance of Particulate Matter analog] which results in decreased expression of LFNG mRNA (PMID 38156290)
- [Air Pollutants results in increased abundance of Particulate Matter] which results in decreased expression of LFNG mRNA (PMID 38156290)
- [Air Pollutants results in increased abundance of Particulate Matter analog] which results in decreased expression of LGALS1 mRNA (PMID 38156290)
- [Air Pollutants results in increased abundance of Particulate Matter] which results in decreased expression of LGALS1 mRNA (PMID 37586242, 38156290)
- [Smoke results in increased abundance of Air Pollutants] which results in decreased expression of LGALS1 mRNA (PMID 38245732)
- [[Coal results in increased abundance of Smoke] which results in increased abundance of Air Pollutants] which results in increased expression of LGALS16 mRNA (PMID 26468118)
- [Air Pollutants results in increased abundance of Particulate Matter] which affects the expression of LGALS2 mRNA (PMID 27903268)
- [Air Pollutants results in increased abundance of Particulate Matter] which results in increased expression of LGALS2 mRNA (PMID 37586242)
- [Air Pollutants results in increased abundance of Particulate Matter] which results in increased expression of LGALS3 mRNA (PMID 38156290)
- [Air Pollutants results in increased abundance of [Acrolein co-treated with methacrylaldehyde co-treated with alpha-pinene co-treated with Ozone]] which results in increased oxidation of LGALS3BP mRNA (PMID 32699268)
- [Air Pollutants results in increased abundance of Particulate Matter] which results in decreased expression of LGALS3BP mRNA (PMID 38156290)
- [Smoke results in increased abundance of Air Pollutants] which results in increased expression of LGALS7B mRNA (PMID 38245732)
- [Air Pollutants results in increased abundance of [Acrolein co-treated with methacrylaldehyde co-treated with alpha-pinene co-treated with Ozone]] which results in decreased expression of LGALS8 mRNA (PMID 32699268)
- [Air Pollutants results in increased abundance of Ozone] which affects the expression of LGALS8 mRNA (PMID 35430440)
- [Air Pollutants results in increased abundance of [Acrolein co-treated with methacrylaldehyde co-treated with alpha-pinene co-treated with Ozone]] which results in increased oxidation of LGALSL mRNA (PMID 32699268)
- [Air Pollutants results in increased abundance of [Acrolein co-treated with methacrylaldehyde co-treated with alpha-pinene co-treated with Ozone]] which results in increased oxidation of LGMN mRNA (PMID 32699268)
- [Air Pollutants results in increased abundance of [Particulate Matter co-treated with Nitrogen Dioxide]] which results in increased expression of LGMN mRNA (PMID 35091019)
- [Air Pollutants results in increased abundance of [Acrolein co-treated with methacrylaldehyde co-treated with alpha-pinene co-treated with Ozone]] which results in increased oxidation of LGR4 mRNA (PMID 32699268)
- [Air Pollutants results in increased abundance of Particulate Matter] which results in decreased expression of LGR4 mRNA (PMID 38156290)
- [Air Pollutants results in increased abundance of Particulate Matter] which results in increased expression of LHFPL2 mRNA (PMID 38156290)
- [Air Pollutants results in increased abundance of Particulate Matter] which results in decreased expression of LHFPL6 mRNA (PMID 37586242)
- [Air Pollutants results in increased abundance of Particulate Matter] which results in increased expression of LHX1 mRNA (PMID 37586242)
- [Air Pollutants results in increased abundance of Particulate Matter] which results in increased expression of LHX5 mRNA (PMID 37586242)
- [Air Pollutants results in increased abundance of Particulate Matter] which results in decreased expression of LIAS mRNA (PMID 37586242)
- [Smoke results in increased abundance of Air Pollutants] which results in increased expression of LIAT1 mRNA (PMID 38245732)
- [Air Pollutants results in increased abundance of [Acrolein co-treated with methacrylaldehyde co-treated with alpha-pinene co-treated with Ozone]] which results in decreased expression of LIF mRNA (PMID 32699268)
- [Air Pollutants results in increased abundance of Particulate Matter analog] which results in increased expression of LIF mRNA (PMID 38156290)
- [Air Pollutants results in increased abundance of Particulate Matter] which results in increased expression of LIF mRNA (PMID 37586242, 38156290)
- [Air Pollutants results in increased abundance of Particulate Matter] which results in increased expression of LIF-AS2 mRNA (PMID 38156290)
- [Air Pollutants results in increased abundance of [Acrolein co-treated with methacrylaldehyde co-treated with alpha-pinene co-treated with Ozone]] which results in decreased expression of LIFR mRNA (PMID 32699268)
- [Air Pollutants results in increased abundance of Particulate Matter analog] which results in decreased expression of LIFR mRNA (PMID 38156290)
- [Air Pollutants results in increased abundance of Particulate Matter] which results in decreased expression of LIFR mRNA (PMID 38156290)
- [Smoke results in increased abundance of Air Pollutants] which results in decreased expression of LIFR mRNA (PMID 38245732)
- [Air Pollutants results in increased abundance of [Acrolein co-treated with methacrylaldehyde co-treated with alpha-pinene co-treated with Ozone]] which results in increased oxidation of LIG1 mRNA (PMID 32699268)
- [Smoke results in increased abundance of Air Pollutants] which results in decreased expression of LIG3 mRNA (PMID 38245732)
- [Air Pollutants results in increased abundance of [Acrolein co-treated with methacrylaldehyde co-treated with alpha-pinene co-treated with Ozone]] which results in decreased expression of LIG4 mRNA (PMID 32699268)
- [Air Pollutants results in increased abundance of Particulate Matter] which results in increased expression of LILRB5 mRNA (PMID 37586242)
- [Air Pollutants results in increased abundance of [Acrolein co-treated with methacrylaldehyde co-treated with alpha-pinene co-treated with Ozone]] which results in increased oxidation of LIMA1 mRNA (PMID 32699268)
- [Air Pollutants results in increased abundance of [Acrolein co-treated with methacrylaldehyde co-treated with alpha-pinene co-treated with Ozone]] which results in increased oxidation of LIMCH1 mRNA (PMID 32699268)
- [Smoke results in increased abundance of Air Pollutants] which results in decreased expression of LIMCH1 mRNA (PMID 38245732)
- [Air Pollutants results in increased abundance of Particulate Matter analog] which results in decreased expression of LIMD2 mRNA (PMID 38156290)
- [Air Pollutants results in increased abundance of Particulate Matter] which results in increased expression of LIMD2 mRNA (PMID 37586242)
- [Air Pollutants results in increased abundance of Ozone] which affects the methylation of LIME1 intron (PMID 35500859)
- [Air Pollutants results in increased abundance of Particulate Matter] which affects the methylation of LIME1 gene (PMID 29935799)
- [Air Pollutants results in increased abundance of Particulate Matter] which results in increased expression of LIMK1 mRNA (PMID 37586242)
- [Air Pollutants results in increased abundance of Ozone] which affects the expression of LIMK2 mRNA (PMID 35430440)
- [Air Pollutants results in increased abundance of Particulate Matter analog] which results in decreased expression of LIMS2 mRNA (PMID 38156290)
- [Air Pollutants results in increased abundance of Particulate Matter] which results in decreased expression of LIMS2 mRNA (PMID 38156290)
- [Air Pollutants results in increased abundance of Particulate Matter] which results in decreased expression of LIN52 mRNA (PMID 37586242)
- [Air Pollutants results in increased abundance of [Acrolein co-treated with methacrylaldehyde co-treated with alpha-pinene co-treated with Ozone]] which results in increased expression of LIN54 mRNA (PMID 32699268)
- [Smoke results in increased abundance of Air Pollutants] which results in decreased expression of LIN54 mRNA (PMID 38245732)
- [Air Pollutants results in increased abundance of Particulate Matter] which results in decreased expression of LIN7C mRNA (PMID 37586242)
- [Air Pollutants results in increased abundance of Particulate Matter] which results in increased expression of LINC00028 mRNA (PMID 37586242)
- [Air Pollutants results in increased abundance of Particulate Matter] which results in increased expression of LINC00113 mRNA (PMID 37586242)
- [Air Pollutants results in increased abundance of Particulate Matter] which results in decreased expression of LINC00173 mRNA (PMID 38156290)
- [Air Pollutants results in increased abundance of Particulate Matter] which results in increased expression of LINC00265 mRNA (PMID 37586242)
- [Air Pollutants results in increased abundance of Particulate Matter] which results in increased expression of LINC00311 mRNA (PMID 37586242)
- [Air Pollutants results in increased abundance of Particulate Matter] which results in decreased expression of LINC00336 mRNA (PMID 38200189)
- [Air Pollutants results in increased abundance of Particulate Matter] which results in decreased expression of LINC00339 mRNA (PMID 37586242)
- [Air Pollutants results in increased abundance of Particulate Matter] which results in increased expression of LINC00342 mRNA (PMID 37586242)
- [Air Pollutants results in increased abundance of Particulate Matter] which results in decreased expression of LINC00452 mRNA (PMID 38200189)
- [Air Pollutants results in increased abundance of Particulate Matter analog] which results in increased expression of LINC00471 mRNA (PMID 38156290)
- [Air Pollutants results in increased abundance of Particulate Matter] which results in increased expression of LINC00471 mRNA (PMID 38156290)
- [Air Pollutants results in increased abundance of [Acrolein co-treated with methacrylaldehyde co-treated with alpha-pinene co-treated with Ozone]] which results in decreased expression of LINC00472 mRNA (PMID 32699268)
- [Air Pollutants results in increased abundance of Particulate Matter] which results in increased expression of LINC00482 mRNA (PMID 37586242)
- [Air Pollutants results in increased abundance of Ozone] which affects the methylation of LINC00494 gene (PMID 35835166)
- [Air Pollutants results in increased abundance of Particulate Matter] which results in increased expression of LINC00536 mRNA (PMID 37586242)
- [Air Pollutants results in increased abundance of Particulate Matter] which results in decreased expression of LINC00563 mRNA (PMID 38200189)
- [Air Pollutants results in increased abundance of Particulate Matter] which results in increased expression of LINC00571 mRNA (PMID 38156290)
- [Air Pollutants results in increased abundance of Particulate Matter] which results in increased expression of LINC00641 mRNA (PMID 37586242)
- [Air Pollutants results in increased abundance of Particulate Matter] which results in decreased expression of LINC00642 mRNA (PMID 38200189)
- [[Coal results in increased abundance of Smoke] which results in increased abundance of Air Pollutants] which results in increased expression of LINC00652 mRNA (PMID 26468118)
- [Air Pollutants results in increased abundance of Particulate Matter analog] which results in increased expression of LINC00662 mRNA (PMID 38156290)
- [Air Pollutants results in increased abundance of Particulate Matter analog] which results in increased expression of LINC00707 mRNA (PMID 38156290)
- [Air Pollutants results in increased abundance of Particulate Matter] which results in increased expression of LINC00707 mRNA (PMID 38156290)
- [Air Pollutants results in increased abundance of Particulate Matter] which results in increased expression of LINC00857 mRNA (PMID 37586242)
- [Air Pollutants results in increased abundance of Particulate Matter] which results in decreased expression of LINC00885 mRNA (PMID 38156290)
- [Air Pollutants results in increased abundance of Particulate Matter] which affects the expression of LINC00886 mRNA (PMID 38156290)
- [Air Pollutants results in increased abundance of Particulate Matter] which results in increased expression of LINC00895 mRNA (PMID 37586242)
- [Air Pollutants results in increased abundance of Particulate Matter] which results in increased expression of LINC00926 mRNA (PMID 37586242)
- [Air Pollutants results in increased abundance of Particulate Matter] which results in increased expression of LINC00937 mRNA (PMID 37586242)
- [Air Pollutants results in increased abundance of Particulate Matter] which results in increased expression of LINC00954 mRNA (PMID 37586242)
- [Air Pollutants results in increased abundance of Particulate Matter analog] which results in decreased expression of LINC00957 mRNA (PMID 38156290)
- [Air Pollutants results in increased abundance of Particulate Matter] which results in decreased expression of LINC00957 mRNA (PMID 38156290)
- [Smoke results in increased abundance of Air Pollutants] which results in decreased expression of LINC00963 mRNA (PMID 38245732)
- [Air Pollutants results in increased abundance of Particulate Matter] which results in decreased expression of LINC00964 mRNA (PMID 38156290)
- [Air Pollutants results in increased abundance of Particulate Matter analog] which results in decreased expression of LINC00968 mRNA (PMID 38156290)
- [Air Pollutants results in increased abundance of Particulate Matter] which results in decreased expression of LINC00968 mRNA (PMID 37586242, 38156290)
- [Air Pollutants results in increased abundance of Particulate Matter] which results in increased expression of LINC01000 mRNA (PMID 37586242)
- [Air Pollutants results in increased abundance of Particulate Matter] which results in decreased expression of LINC01003 mRNA (PMID 37586242)
- [Air Pollutants results in increased abundance of Particulate Matter analog] which results in increased expression of LINC01012 mRNA (PMID 38156290)
- [Air Pollutants results in increased abundance of Particulate Matter] which results in increased expression of LINC01012 mRNA (PMID 38156290)
- [Air Pollutants results in increased abundance of Particulate Matter] which results in decreased expression of LINC01013 mRNA (PMID 32487172)
- [Smoke results in increased abundance of Air Pollutants] which results in increased expression of LINC01014 mRNA (PMID 38245732)
- [Air Pollutants results in increased abundance of Particulate Matter] which results in increased expression of LINC01023 mRNA (PMID 37586242)
- [Air Pollutants results in increased abundance of Particulate Matter] which affects the methylation of LINC01070 gene (PMID 35835166)
- [Air Pollutants results in increased abundance of Particulate Matter] which results in decreased expression of LINC01094 mRNA (PMID 37586242)
- [Air Pollutants results in increased abundance of Particulate Matter] which results in decreased expression of LINC01116 mRNA (PMID 37586242)
- [Smoke results in increased abundance of Air Pollutants] which results in decreased expression of LINC01133 mRNA (PMID 38245732)
- [Air Pollutants results in increased abundance of Particulate Matter] which results in increased expression of LINC01220 mRNA (PMID 37586242)
- [Air Pollutants results in increased abundance of Particulate Matter analog] which results in decreased expression of LINC01224 mRNA (PMID 38156290)
- [Air Pollutants results in increased abundance of Particulate Matter] which results in decreased expression of LINC01224 mRNA (PMID 38156290)
- [Air Pollutants results in increased abundance of [Acrolein co-treated with methacrylaldehyde co-treated with alpha-pinene co-treated with Ozone]] which results in increased expression of LINC01278 mRNA (PMID 32699268)
- [Air Pollutants results in increased abundance of Particulate Matter] which results in increased expression of LINC01347 mRNA (PMID 37586242)
- [Air Pollutants results in increased abundance of Particulate Matter] which results in increased expression of LINC01350 mRNA (PMID 37586242)
- [Air Pollutants results in increased abundance of Particulate Matter] which results in decreased expression of LINC01503 mRNA (PMID 38156290)
- [Air Pollutants results in increased abundance of Particulate Matter] which results in increased expression of LINC01563 mRNA (PMID 37586242)
